Asic3 (MGI:MGI:2159339)
GO-CAM causal activity model. Organism: Mus musculus.

Annotated activities:
- Asic3 has ligand-gated sodium channel activity [GO_REF:0000008]
- Asic3 acts causally upstream of or within response to heat [PMID 12060708]
- Asic3 acts causally upstream of or within detection of temperature stimulus involved in sensory perception of pain [PMID 12060708]
- Asic3 acts causally upstream of or within detection of mechanical stimulus involved in sensory perception [PMID 11754838]
- Asic3 acts causally upstream of or within response to mechanical stimulus [PMID 11754838]
- Asic3 acts causally upstream of or within monoatomic ion transmembrane transport (occurs in dorsal root ganglion; occurs in neuron) [PMID 19590043]
- Asic3 acts causally upstream of or within detection of temperature stimulus involved in sensory perception [PMID 11754838]
- Asic3 acts causally upstream of or within monoatomic cation transport [PMID 11854527]
- Asic3 acts causally upstream of or within detection of chemical stimulus involved in sensory perception [PMID 11754838]
- Asic3 acts causally upstream of or within detection of chemical stimulus involved in sensory perception of pain [PMID 11754838]
- Asic3 acts causally upstream of or within sodium ion transport [GO_REF:0000008]
- Asic3 acts causally upstream of or within detection of mechanical stimulus involved in sensory perception of pain [PMID 11754838]
- Asic3 acts causally upstream of or within response to acidic pH [GO_REF:0000008]
- Asic3 has monoatomic cation channel activity [PMID 11854527]
- Asic3 has monoatomic ion-gated channel activity; occurs in dorsal root ganglion; occurs in neuron [PMID 19590043]
Other statements:
- Asic3 (located in plasma membrane) [PMID 11854527]